EC 3.4.24.70: oligopeptidase A (BRENDA)
Reaction: hydrolysis of oligopeptides, with broad specificity. Gly or Ala commonly occur as P1 or P1' residues, but additional information distant residues are also important, as is shown by the fact that Z-Gly-Pro-Gly-/-Gly-Pro-Ala is cleaved, but not Z-(Gly)5
Class: Hydrolases > Acting on peptide bonds (peptidases) > Metalloendopeptidases
Synonyms: More, 68000-M Signalpeptide hydrolase, TOP, Top2, OpdA, Top1, oligopeptidase A, prlC

Protein:
- Salmonella enterica subsp. enterica serovar Typhimurium, Escherichia coli, Escherichia coli BL21 (DE3) pLysS, Aeromonas hydrophila, Arabidopsis thaliana, Avibacterium paragallinarum, Azotobacter vinelandii, Burkholderia pseudomallei, Cupriavidus metallidurans, Deinococcus radiodurans, Haemophilus influenzae, Histophilus somni, Leptospira interrogans, Neisseria meningitidis, Nitrosomonas europaea, no activity in Methanocaldococcus jannaschii, Nostoc punctiforme, Paraburkholderia fungorum, Pasteurella multocida, Plasmodium yoelii, Prochlorococcus marinus, Proteus vulgaris, Pseudomonas aeruginosa, Pseudomonas fluorescens, Pseudomonas syringae, Ralstonia solanacearum, Saccharophagus degradans, Salmonella enterica, Shewanella oneidensis, Shigella flexneri, Thermosynechococcus vestitus, Trichodesmium erythraeum, Vibrio cholerae serotype O1, Xanthomonas axonopodis, Xanthomonas campestris, Xylella fastidiosa, Yersinia pestis [Conlin 1995, Novak 1988, Conlin 1992c, Novak 1986, Paschoalin 2005, Miller 2004, Lorenzon 2010]
- DH5; Escherichia coli, Escherichia coli DH5 [Conlin 1992b]
- PCC 6803; Synechocystis sp. [Miller 2004]
- PCC 7120; Nostoc sp. [Miller 2004]
- TN3080; Escherichia coli, Escherichia coli TN3080 [Conlin 1995]
- WH 8102; Synechococcus sp., Synechococcus sp. WH 8102 [Miller 2004]
- gene opdA; Escherichia coli K-12 [Jain 2007]
- strains derived from LT2; Salmonella enterica subsp. enterica serovar Typhimurium [Conlin 1992a, Conlin 1992b]
- CYOP (Q949P2), OOP (Q94AM1) (CYOP (Q949P2): isozyme TOP2; OOP (Q94AM1): isozyme TOP1); Arabidopsis thaliana [Moreau 2013]
- CYOP (Q949P2), OOP (Q94AM1) (CYOP (Q949P2): isozyme TOP2; isozyme TOP2; OOP (Q94AM1): isozyme TOP1; isozyme TOP1); Arabidopsis thaliana [Wang 2014]
- Q72SL8; Leptospira interrogans serovar Copenhageni, Leptospira interrogans serovar Copenhageni Fiocruz L1-130 [Anu 2018]

Reaction and mechanism:
- hydrolysis of oligopeptides, with broad specificity. Gly or Ala commonly occur as P1 or P1' residues, but more distant residues are also important, as is shown by the fact that Z-Gly-Pro-Gly-/-Gly-Pro-Ala is cleaved, but not Z-(Gly)5 (the Tyr607 residue is involved in the recognition of the substrate with a key role in catalysis, it plays an important role in the enzyme-substrate interaction and in the hydrolytic activity); Escherichia coli [Lorenzon 2010]

Natural substrates and products:
- the enzyme digests proteins to short peptides that are subsequently hydrolyzed to smaller fragments and free amino acids, protein degradation is an essential quality control and regulatory function; Escherichia coli K-12 [Jain 2007]
- Bacteriophage P22 gp7 protein + H2O -> ?; Salmonella enterica subsp. enterica serovar Typhimurium [Conlin 1995]
- Bacteriophage P22 gp7 protein + H2O -> ? (directly or indirectly involved in post-translational processing, required for normal growth of phage P22); Salmonella enterica subsp. enterica serovar Typhimurium [Conlin 1992a]
- Prolipoprotein signal peptide + H2O -> ? (further degrades partially degraded portions of signal peptide yielded by protease IV); Escherichia coli [Novak 1988]
- Prolipoprotein signal peptide + H2O -> ? (in vitro studies suggest oligopeptidase A may be involved in degradation of signal peptides); Salmonella enterica subsp. enterica serovar Typhimurium, Escherichia coli [Conlin 1995]

Substrates and products:
- benzyloxycarbonyl-Gly-Gly-Gly-Gly or benzyloxycarbonyl-Gly-Gly-Gly-Gly-Gly; Salmonella enterica subsp. enterica serovar Typhimurium, Escherichia coli, Escherichia coli TN3080 [Conlin 1995]
- hydrolyzes N-blocked peptides containing at least four amino acids but is unable to hydrolyze unblocked peptides with fewer than five amino acids, Gly or Ala on either side of the scissile bond is permissive for hydrolysis; Salmonella enterica subsp. enterica serovar Typhimurium [Miller 2004]
- no cleavage of Abz-GFPPFRQ-N-(2,4-dinitrophenyl)-ethylenediamine; Escherichia coli, Escherichia coli BL21 (DE3) pLysS [Paschoalin 2005]
- substrate specificities and cleavage sites of OpdA mutants, overview; Escherichia coli [Lorenzon 2010]
- substrates are N-blocked peptides with at least 4 amino acid residues or unblocked pentapeptides, no substrates are signal peptide still attached to the mature protein; Escherichia coli [Novak 1988]
- the enzyme cleaves peptides generated by the activity of the three primary ATP-dependent proteases Lon, HslUV, and ClpAP from Escherichia coli, overview; Escherichia coli K-12 [Jain 2007]
- Abz-GASPFRQ-EDDnp + H2O -> Abz-GA + SPFRQ-EDDnp; Escherichia coli [Lorenzon 2010]
- Abz-GDSPFRQ-EDDnp + H2O -> Abz-GD + SPFRQ-EDDnp; Escherichia coli [Lorenzon 2010]
- Abz-GESPFRQ-EDDnp + H2O -> Abz-GE + SPFRQ-EDDnp; Escherichia coli [Lorenzon 2010]
- Abz-GFSPFRQ-EDDnp + H2O -> Abz-GF + SPFRQ-EDDnp; Escherichia coli [Lorenzon 2010]
- Abz-GGSPFRQ-EDDnp + H2O -> Abz-GG + SPFRQ-EDDnp; Escherichia coli [Lorenzon 2010]
- Abz-GHSPFRQ-EDDnp + H2O -> Abz-GH + SPFRQ-EDDnp; Escherichia coli [Lorenzon 2010]
- Abz-GKSPFRQ-EDDnp + H2O -> Abz-GK + SPFRQ-EDDnp; Escherichia coli [Lorenzon 2010]
- Abz-GLSPFRQ-EDDnp + H2O -> Abz-GL + SPFRQ-EDDnp; Escherichia coli [Lorenzon 2010]
- Abz-GNSPFRQ-EDDnp + H2O -> Abz-GN + SPFRQ-EDDnp; Escherichia coli [Lorenzon 2010]
- Abz-GPSPFRQ-EDDnp + H2O -> Abz-GP + SPFRQ-EDDnp; Escherichia coli [Lorenzon 2010]
- Abz-GQSPFRQ-EDDnp + H2O -> Abz-GQ + SPFRQ-EDDnp; Escherichia coli [Lorenzon 2010]
- Abz-GRSPFRQ-EDDnp + H2O -> Abz-GR + SPFRQ-EDDnp; Escherichia coli [Lorenzon 2010]
- Abz-GSSPFRQ-EDDnp + H2O -> Abz-GS + SPFRQ-EDDnp; Escherichia coli [Lorenzon 2010]
- Abz-GYSPFRQ-EDDnp + H2O -> Abz-GY + SPFRQ-EDDnp; Escherichia coli [Lorenzon 2010]
- Acetyl-Ala-Ala-Ala-Ala + H2O -> Ala-Ala-Ala + acetyl-Ala; Salmonella enterica subsp. enterica serovar Typhimurium, Escherichia coli, Escherichia coli DH5 [Conlin 1995, Conlin 1992b]
- alpha-casein-derived peptides + H2O -> ? (alpha-casein is not cleaved by OpdA, but by proteases HslUV, ClpAP, or Lon, the peptide products are then cleaved by OpdA, overview); Escherichia coli K-12 [Jain 2007]
- azocasein + H2O -> ?; Leptospira interrogans serovar Copenhageni, Leptospira interrogans serovar Copenhageni Fiocruz L1-130 [Anu 2018]
- bacteriophage P22 gp7 protein -> ?; Salmonella enterica subsp. enterica serovar Typhimurium [Miller 2004]
- Benzyloxycarbonyl-Ala-Ala-Leu 4-nitroanilide + H2O -> Benzyloxycarbonyl-Ala-Ala + Leu 4-nitroanilide; Salmonella enterica subsp. enterica serovar Typhimurium, Escherichia coli [Conlin 1995]
- Benzyloxycarbonyl-Gly-Pro-Gly-Gly-Pro-Ala + H2O -> Benzyloxycarbonyl-Gly-Pro-Gly + Gly-Pro-Ala; Salmonella enterica subsp. enterica serovar Typhimurium, Escherichia coli [Conlin 1995]
- bradykinin + H2O -> ?; Escherichia coli, Escherichia coli BL21 (DE3) pLysS [Paschoalin 2005]
- neurotensin + H2O -> ?; Escherichia coli, Escherichia coli BL21 (DE3) pLysS [Paschoalin 2005]
- o-aminobenzoyl-GFSIFRQ-N-(2,4-dinitrophenyl)-ethylenediamine -> ?; Escherichia coli, Escherichia coli BL21 (DE3) pLysS [Paschoalin 2005]
- o-aminobenzoyl-GFSPFR-N-(2,4-dinitrophenyl)-ethylenediamine -> ?; Escherichia coli, Escherichia coli BL21 (DE3) pLysS [Paschoalin 2005]
- o-aminobenzoyl-GFSPFRQ-N-(2,4-dinitrophenyl)-ethylenediamine -> ?; Escherichia coli [Paschoalin 2005]
- o-aminobenzoyl-NKPRRPQ-N-(2,4-dinitrophenyl)-ethylenediamine -> ? (best substrate for OpdA); Escherichia coli [Paschoalin 2005]
- o-aminobenzoyl-RPPGFSPFRQ-N-(2,4-dinitrophenyl)-ethylenediamine -> ?; Escherichia coli [Paschoalin 2005]
- Prolipoprotein signal peptide + H2O -> Hydrolyzed prolipoprotein signal peptide (methionine-labelled; product: peptide fragments identified); Escherichia coli [Novak 1988]
- Prolipoprotein signal peptide + H2O -> Hydrolyzed prolipoprotein signal peptide (product: smallest fragment: tripeptide); Salmonella enterica subsp. enterica serovar Typhimurium, Escherichia coli [Conlin 1995]
- Prolipoprotein signal peptide + H2O -> Hydrolyzed prolipoprotein signal peptide (proposed cleavage sites; product: peptide fragments identified); Escherichia coli [Novak 1988]

Cofactors:
- ATP (ATP-dependent protease); Escherichia coli K-12 [Jain 2007]

Metals and ions:
- OpdA is a metalloproteinase; Leptospira interrogans serovar Copenhageni [Anu 2018]
- putative Zn2+-binding site; Salmonella enterica subsp. enterica serovar Typhimurium, Escherichia coli [Conlin 1995]
- Co2+ (activation, 0.01 mM); Salmonella enterica subsp. enterica serovar Typhimurium, Escherichia coli [Conlin 1995]
- Co2+ (stimulates at 0.1-0.5 mM); Salmonella enterica subsp. enterica serovar Typhimurium [Miller 2004]
- Cu2+ (can substitute for Zn2+); Leptospira interrogans serovar Copenhageni [Anu 2018]
- Cu2+ (stimulates at 1 mM); Salmonella enterica subsp. enterica serovar Typhimurium [Miller 2004]
- Mg2+; Escherichia coli K-12 [Jain 2007]
- Mn2+ (activation, to a lesser extent than Co2+, 0.1 mM); Salmonella enterica subsp. enterica serovar Typhimurium, Escherichia coli [Conlin 1995]
- Mn2+ (stimulates at 1 mM); Salmonella enterica subsp. enterica serovar Typhimurium [Miller 2004]
- Ni2+ (stimulates at 1 mM); Salmonella enterica subsp. enterica serovar Typhimurium [Miller 2004]
- Zn2+ (a zinc-dependent metallopeptidase); Arabidopsis thaliana [Wang 2014, Moreau 2013]
- Zn2+ (dependent on); Escherichia coli [Lorenzon 2010]
- Zn2+ (required, activates); Leptospira interrogans serovar Copenhageni [Anu 2018]
- Zn2+ (stimulates at 1 mM); Salmonella enterica subsp. enterica serovar Typhimurium [Miller 2004]

Inhibitors (-):
- not inhibited by 0.2 mM leupeptin, 0.1 mM PMSF, 0.1 mM E-64, 0.001 mM Z-pro-prolinal and 0.02 mM captopril; Escherichia coli [Paschoalin 2005]
- not inhibited by captopril; Salmonella enterica subsp. enterica serovar Typhimurium [Miller 2004]
- 1,10-phenanthroline (totally inhibits at 4 mM); Escherichia coli [Paschoalin 2005]
- Ca2+ (about 75% inhibition at 1 mM); Leptospira interrogans serovar Copenhageni [Anu 2018]
- Cu2+ (0.1 mM); Escherichia coli, Salmonella enterica subsp. enterica serovar Typhimurium [Conlin 1995]
- EDTA (1 mM); Escherichia coli, Salmonella enterica subsp. enterica serovar Typhimurium [Conlin 1995]
- Fe3+ (about 90% inhibition at 1 mM); Leptospira interrogans serovar Copenhageni [Anu 2018]
- JA-2 (totally inhibits at 0.003 mM); Escherichia coli [Paschoalin 2005]
- Mg2+ (about 75% inhibition at 1 mM); Leptospira interrogans serovar Copenhageni [Anu 2018]
- Na+ (about 90% inhibition at 1 mM); Leptospira interrogans serovar Copenhageni [Anu 2018]
- Na-EDTA (50% inhibition at 10 mM); Leptospira interrogans serovar Copenhageni [Anu 2018]
- Ni2+ (1 mM); Escherichia coli, Salmonella enterica subsp. enterica serovar Typhimurium [Conlin 1995]
- phenylmethylsulfonyl fluoride (PMSF, 80% inhibition at 1 mM); Leptospira interrogans serovar Copenhageni [Anu 2018]
- Pro-Ile (partly inhibits); Escherichia coli [Paschoalin 2005]
- salicylate (interacts with the isozyme and inhibits its peptidase activity to various degrees both in vitro and in plant extracts; interacts with the isozyme and inhibits its peptidase activity to various degrees both in vitro and in plant extracts. Specific isozyme TOP2salicylate interaction may be dependent on plant-specific modifications of isozyme TOP2); Arabidopsis thaliana [Moreau 2013]
- salicylic acid (inhibits the peptidase activity of isozyme TOP1 and to a lesser extent isozyme TOP2; inhibits the peptidase activity of isozyme TOP1 and to a lesser extent isozyme TOP2); Arabidopsis thaliana [Wang 2014]
- trans-epoxysuccinyl L-leucylamido-(4-guanidino)butane (E-64, 25% inhibition at 0.01 mM); Leptospira interrogans serovar Copenhageni [Anu 2018]
- Zn2+; Salmonella enterica subsp. enterica serovar Typhimurium [Miller 2004]
- Zn2+ (0.1 mM); Escherichia coli, Salmonella enterica subsp. enterica serovar Typhimurium [Conlin 1995]

KM:
- kinetics of wild-type and mutant enzymes, overview; Escherichia coli [Lorenzon 2010]
- 0.0002 mM for Abz-GRSPFRQ-EDDnp (pH 7.4, 37°C, recombinant wild-type enzyme); Escherichia coli [Lorenzon 2010]
- 0.0004 mM for Abz-GHSPFRQ-EDDnp (pH 7.4, 37°C, recombinant wild-type enzyme); Escherichia coli [Lorenzon 2010]
- 0.0004 mM for Abz-GKSPFRQ-EDDnp (pH 7.4, 37°C, recombinant wild-type enzyme); Escherichia coli [Lorenzon 2010]
- 0.0005 mM for Abz-GSSPFRQ-EDDnp (pH 7.4, 37°C, recombinant wild-type enzyme); Escherichia coli [Lorenzon 2010]
- 0.0007 mM for Abz-GFSPFRQ-EDDnp (pH 7.4, 37°C, recombinant wild-type enzyme); Escherichia coli [Lorenzon 2010]
- 0.0007 mM for Abz-GPSPFRQ-EDDnp (pH 7.4, 37°C, recombinant wild-type enzyme); Escherichia coli [Lorenzon 2010]
- 0.0007 mM for Abz-GYSPFRQ-EDDnp (pH 7.4, 37°C, recombinant wild-type enzyme); Escherichia coli [Lorenzon 2010]
- 0.0008 mM for Abz-GASPFRQ-EDDnp (pH 7.4, 37°C, recombinant wild-type enzyme); Escherichia coli [Lorenzon 2010]
- 0.0011 mM for Abz-GGSPFRQ-EDDnp (pH 7.4, 37°C, recombinant wild-type enzyme); Escherichia coli [Lorenzon 2010]
- 0.0018 mM for Abz-GESPFRQ-EDDnp (pH 7.4, 37°C, recombinant wild-type enzyme); Escherichia coli [Lorenzon 2010]
- 0.0018 mM for Abz-GLSPFRQ-EDDnp (pH 7.4, 37°C, recombinant wild-type enzyme); Escherichia coli [Lorenzon 2010]
- 0.0018 mM for Abz-GNSPFRQ-EDDnp (pH 7.4, 37°C, recombinant wild-type enzyme); Escherichia coli [Lorenzon 2010]
- 0.0022 mM for Abz-GQSPFRQ-EDDnp (pH 7.4, 37°C, recombinant wild-type enzyme); Escherichia coli [Lorenzon 2010]
- 0.0042 mM for Abz-GDSPFRQ-EDDnp (pH 7.4, 37°C, recombinant wild-type enzyme); Escherichia coli [Lorenzon 2010]

kcat:
- 0.08 s-1 for Abz-GESPFRQ-EDDnp (pH 7.4, 37°C, recombinant wild-type enzyme); Escherichia coli [Lorenzon 2010]
- 0.1 s-1 for Abz-GPSPFRQ-EDDnp (pH 7.4, 37°C, recombinant wild-type enzyme); Escherichia coli [Lorenzon 2010]
- 0.2 s-1 for Abz-GDSPFRQ-EDDnp (pH 7.4, 37°C, recombinant wild-type enzyme); Escherichia coli [Lorenzon 2010]
- 0.2 s-1 for Abz-GGSPFRQ-EDDnp (pH 7.4, 37°C, recombinant wild-type enzyme); Escherichia coli [Lorenzon 2010]
- 0.3 s-1 for Abz-GSSPFRQ-EDDnp (pH 7.4, 37°C, recombinant wild-type enzyme); Escherichia coli [Lorenzon 2010]
- 0.4 s-1 for Abz-GKSPFRQ-EDDnp (pH 7.4, 37°C, recombinant wild-type enzyme); Escherichia coli [Lorenzon 2010]
- 0.5 s-1 for Abz-GASPFRQ-EDDnp (pH 7.4, 37°C, recombinant wild-type enzyme); Escherichia coli [Lorenzon 2010]
- 0.5 s-1 for Abz-GNSPFRQ-EDDnp (pH 7.4, 37°C, recombinant wild-type enzyme); Escherichia coli [Lorenzon 2010]
- 0.6 s-1 for Abz-GQSPFRQ-EDDnp (pH 7.4, 37°C, recombinant wild-type enzyme); Escherichia coli [Lorenzon 2010]
- 0.74 s-1 for Abz-GHSPFRQ-EDDnp (pH 7.4, 37°C, recombinant wild-type enzyme); Escherichia coli [Lorenzon 2010]
- 1.1 s-1 for Abz-GFSPFRQ-EDDnp (pH 7.4, 37°C, recombinant wild-type enzyme); Escherichia coli [Lorenzon 2010]
- 1.5 s-1 for Abz-GLSPFRQ-EDDnp (pH 7.4, 37°C, recombinant wild-type enzyme); Escherichia coli [Lorenzon 2010]
- 1.5 s-1 for Abz-GYSPFRQ-EDDnp (pH 7.4, 37°C, recombinant wild-type enzyme); Escherichia coli [Lorenzon 2010]
- 2.4 s-1 for Abz-GRSPFRQ-EDDnp (pH 7.4, 37°C, recombinant wild-type enzyme); Escherichia coli [Lorenzon 2010]

kcat/KM:
- 10360 mM-1 s-1 for Abz-GRSPFRQ-EDDnp (pH 7.4, 37°C, recombinant wild-type enzyme); Escherichia coli [Lorenzon 2010]
- 1095 mM-1 s-1 for Abz-GKSPFRQ-EDDnp (pH 7.4, 37°C, recombinant wild-type enzyme); Escherichia coli [Lorenzon 2010]
- 1584 mM-1 s-1 for Abz-GFSPFRQ-EDDnp (pH 7.4, 37°C, recombinant wild-type enzyme); Escherichia coli [Lorenzon 2010]
- 159 mM-1 s-1 for Abz-GPSPFRQ-EDDnp (pH 7.4, 37°C, recombinant wild-type enzyme); Escherichia coli [Lorenzon 2010]
- 1920 mM-1 s-1 for Abz-GHSPFRQ-EDDnp (pH 7.4, 37°C, recombinant wild-type enzyme); Escherichia coli [Lorenzon 2010]
- 194 mM-1 s-1 for Abz-GGSPFRQ-EDDnp (pH 7.4, 37°C, recombinant wild-type enzyme); Escherichia coli [Lorenzon 2010]
- 2191 mM-1 s-1 for Abz-GYSPFRQ-EDDnp (pH 7.4, 37°C, recombinant wild-type enzyme); Escherichia coli [Lorenzon 2010]
- 258 mM-1 s-1 for Abz-GQSPFRQ-EDDnp (pH 7.4, 37°C, recombinant wild-type enzyme); Escherichia coli [Lorenzon 2010]
- 273 mM-1 s-1 for Abz-GNSPFRQ-EDDnp (pH 7.4, 37°C, recombinant wild-type enzyme); Escherichia coli [Lorenzon 2010]
- 42 mM-1 s-1 for Abz-GESPFRQ-EDDnp (pH 7.4, 37°C, recombinant wild-type enzyme); Escherichia coli [Lorenzon 2010]
- 49 mM-1 s-1 for Abz-GDSPFRQ-EDDnp (pH 7.4, 37°C, recombinant wild-type enzyme); Escherichia coli [Lorenzon 2010]
- 590 mM-1 s-1 for Abz-GSSPFRQ-EDDnp (pH 7.4, 37°C, recombinant wild-type enzyme); Escherichia coli [Lorenzon 2010]
- 595 mM-1 s-1 for Abz-GASPFRQ-EDDnp (pH 7.4, 37°C, recombinant wild-type enzyme); Escherichia coli [Lorenzon 2010]
- 844 mM-1 s-1 for Abz-GLSPFRQ-EDDnp (pH 7.4, 37°C, recombinant wild-type enzyme); Escherichia coli [Lorenzon 2010]

Specific activity:
- 0.0662 µmol/min/mg (with o-aminobenzoyl-GFSPFRQ-N-(2,4-dinitrophenyl)-ethylenediamine as substrate); Escherichia coli [Paschoalin 2005]
- 0.0833 µmol/min/mg (with o-aminobenzoyl-GFSPFR-N-(2,4-dinitrophenyl)-ethylenediamine as substrate); Escherichia coli [Paschoalin 2005]
- 0.0858 µmol/min/mg (with o-aminobenzoyl-RPPGFSPFRQ-N-(2,4-dinitrophenyl)-ethylenediamine as substrate); Escherichia coli [Paschoalin 2005]
- 0.1129 µmol/min/mg (with o-aminobenzoyl-GFSIFRQ-N-(2,4-dinitrophenyl)-ethylenediamine as substrate); Escherichia coli [Paschoalin 2005]
- 0.289 µmol/min/mg (with o-aminobenzoyl-NKPRRPQ-N-(2,4-dinitrophenyl)-ethylenediamine as substrate); Escherichia coli [Paschoalin 2005]

Function:
- evolution (the TOP isozymes contain the conserved His-Glu-XX-His (HEXXH) sequence of active-site residues and belong to the M3 family of metallopeptidases); Arabidopsis thaliana [Wang 2014]
- evolution (the TOP isozymes contain the conserved His-Glu-XX-His (HEXXH) sequence of active-site residues and belong to the M3 family of metallopeptidases. TOP1 and TOP2 are located on opposite ends of chromosome 5 and share high homology, indicating the occurrence of a past intra-chromosomal duplication event); Arabidopsis thaliana [Moreau 2013]
- malfunction (plants with defective enzyme expression exhibit heightened resistance to exogenous salicylate treatment); Arabidopsis thaliana [Moreau 2013]
- metabolism (isozymes TOP1 and TOP2 are necessary for effector-triggered plant immunity via RPS2 and RPS4 resistance genes, and regulation of pathogen-triggered programmed cell death. TOP1 and TOP2 expression are coordinately regulated during pathogen-associated molecular pattern-triggered plant immunity); Arabidopsis thaliana [Moreau 2013]
- physiological function (the enzyme is a target for salicylic acid binding and participate in SA-mediated plant innate immunity. Both isozymes TOP1 and TOP2 seem to play a role in salicylic acid-dependent innate immunity, but through independent pathways); Arabidopsis thaliana [Wang 2014]
- physiological function (the enzyme is a target for salicylic acid binding and participate in SA-mediated plant innate immunity. Both isozymes TOP1 and TOP2 seem to play a role in salicylic acid-dependent innate immunity, they are necessary for the immune response to avirulent pathogens. Isozyme TOP1 induces the augmentation of expression of isozyme TOP2 by the flagellin peptide flg22. Isozymes TOP1 and TOP2 are necessary for effector-triggered plant immunity via RPS2 and RPS4 resistance genes, and regulation of pathogen-triggered programmed cell death); Arabidopsis thaliana [Moreau 2013]
- physiological function (the enzyme is a target for salicylic acid binding and participate in SA-mediated plant innate immunity. Both isozymes TOP1 and TOP2 seem to play a role in salicylic acid-dependent innate immunity, they are necessary for the immune response to avirulent pathogens. Isozymes TOP1 and TOP2 are necessary for effector-triggered plant immunity via RPS2 and RPS4 resistance genes, and regulation of pathogen-triggered programmed cell death); Arabidopsis thaliana [Moreau 2013]

Expression:
- up-regulated (expression of isozyme TOP2 is augmented by the flagellin peptide flg22 in an isozyme TOP1-dependent manner); Arabidopsis thaliana [Moreau 2013]

Localisation:
- chloroplast; Arabidopsis thaliana [Moreau 2013]
- cytoplasm; Salmonella enterica subsp. enterica serovar Typhimurium, Escherichia coli [Conlin 1995, Novak 1988]
- cytosol; Arabidopsis thaliana [Moreau 2013]

Source tissue:
- leaf; Arabidopsis thaliana [Moreau 2013]

Variants:
- supressors of the protein-localization defect conferred by certain signal sequence mutations; Escherichia coli [Miller 2004]
- Y607A (the mutant shows altered substrate and cleavage site specificity compared to the wild-type enzyme, structure comparison with the wild-type enzyme, overview. The mutant is highly activated by NaCl in contrast to the wild-type enzyme); Escherichia coli [Lorenzon 2010]
- Y607F (the mutant shows altered substrate and cleavage site specificity compared to the wild-type enzyme, structure comparison with the wild-type enzyme, overview. The mutant is highly activated by NaCl in contrast to the wild-type enzyme); Escherichia coli [Lorenzon 2010]

Subunits:
- in OpdA, the flexible loop is formed by residues 600-614, 600SHIFAGGYAAGYYSY614, modeling studies, overview; Escherichia coli [Lorenzon 2010]
- x * 71000, recombinant N-terminally His-tagged enzyme, SDS-PAGE; Leptospira interrogans serovar Copenhageni [Anu 2018]

Molecular weight:
- amino acid sequence deduced from nucleotide sequence; Salmonella enterica subsp. enterica serovar Typhimurium, Escherichia coli [Conlin 1992b]
- 77000 Da; Salmonella enterica subsp. enterica serovar Typhimurium [Miller 2004]
- 77100 Da (gel filtration); Escherichia coli [Paschoalin 2005]

pH optimum:
- 7 (recombinant enzyme); Leptospira interrogans serovar Copenhageni [Anu 2018]
- 7.4 (assay at); Escherichia coli [Lorenzon 2010]
- 7.8 (assay at); Escherichia coli K-12 [Jain 2007]

pH range:
- 5.5-8 (activity range, profile, overview); Escherichia coli [Lorenzon 2010]

Temperature optimum:
- 22 °C (assay at room temperature); Escherichia coli K-12 [Jain 2007]
- 37 °C (assay at); Salmonella enterica subsp. enterica serovar Typhimurium, Escherichia coli [Conlin 1995, Novak 1988, Lorenzon 2010]
- 37 °C (recombinant enzyme); Leptospira interrogans serovar Copenhageni [Anu 2018]

Storage:
- 4°C, in 0.25 M potassium phosphate buffer, pH 8, at least 6 months; Escherichia coli [Novak 1988]

Crystal structure:
- purified enzyme TOP2 bound to 4-azido-salicylate, sitting-drop vapor-diffusion method, mixing of 40 mg/ml protein in 20 mM Tris, pH 8.5, 200 mM NaCl, 5 mM DTT, 5% v/v glycerol, with reservoir solution consisting of 220 mM ammonium acetate, 20% w/v PEG 3350, 20°C, X-ray diffraction structure determination and analysis at 3.0 A resolution; Arabidopsis thaliana [Wang 2014]

Cloning:
- Escherichia coli, prlC-gene; Salmonella enterica subsp. enterica serovar Typhimurium, Escherichia coli [Conlin 1992b]
- expressed from pHis3-OpdA; Escherichia coli [Paschoalin 2005]
- expression of His-tagged wild-type OpdA and mutants in Escherichia coli strain DH5alpha; Escherichia coli [Lorenzon 2010]
- gene opdA, DNA and amino acid sequence determination and anaylsis, expression of the His-tagged enzyme in strain BL21(DE3); Escherichia coli K-12 [Jain 2007]
- gene prlC, recombinant expression of N-terminally His-tagged enzyme in Escherichia ocli strain BL21(DE3), subcloning in Escherichia coli strain DH5alpha; Leptospira interrogans serovar Copenhageni [Anu 2018]
- N-terminally His-tagged isozyme overexpression in Escherichia coli BL21 Rosetta (DE3); Arabidopsis thaliana [Wang 2014]
- nucleotide sequences; Salmonella enterica subsp. enterica serovar Typhimurium, Escherichia coli [Conlin 1992b]
- opdA-gene; Salmonella enterica subsp. enterica serovar Typhimurium, Escherichia coli [Conlin 1992b]
- Salmonella typhimurium; Salmonella enterica subsp. enterica serovar Typhimurium, Escherichia coli [Conlin 1992b, Conlin 1992c]

Purification:
- 3000fold, more than 95% pure; Salmonella enterica subsp. enterica serovar Typhimurium [Miller 2004]
- by nickel affinity chromatography; Escherichia coli [Paschoalin 2005]
- recombinant His-tagged enzyme from Escherichia ocli strain BL21(DE3) by nickel affinity chromatography; Leptospira interrogans serovar Copenhageni [Anu 2018]
- recombinant His-tagged enzyme from strain BL21(DE3) by nickel affinity chromatography; Escherichia coli K-12 [Jain 2007]
- recombinant His-tagged isozyme from Escherichia coli BL21 Rosetta (DE3) by nickel affinity chromatography and gel filtration; Arabidopsis thaliana [Wang 2014]
- recombinant His-tagged wild-type OpdA and mutants from Escherichia coli strain DH5alpha by nickel affinity chromatography; Escherichia coli [Lorenzon 2010]
- to near homogeneity; Escherichia coli [Novak 1988]

Names used:
- the enzyme belongs to the M3 peptidase family with four conserved Tyr residues on a flexible loop in close proximity to the catalytic site; Escherichia coli [Lorenzon 2010]
- oligopeptidase A; Escherichia coli K-12, Escherichia coli [Jain 2007, Lorenzon 2010]
- OpdA; Escherichia coli, Salmonella enterica subsp. enterica serovar Typhimurium, Haemophilus influenzae, Arabidopsis thaliana, Pseudomonas fluorescens, Pseudomonas aeruginosa, Nitrosomonas europaea, Neisseria meningitidis, Proteus vulgaris, Azotobacter vinelandii, Aeromonas hydrophila, Yersinia pestis, Xanthomonas campestris, Pseudomonas syringae, Salmonella enterica, Synechococcus sp., Avibacterium paragallinarum, Synechocystis sp., Nostoc sp., Vibrio cholerae serotype O1, Ralstonia solanacearum, Deinococcus radiodurans, Prochlorococcus marinus, Shigella flexneri, Shewanella oneidensis, Leptospira interrogans, Pasteurella multocida, Nostoc punctiforme, Plasmodium yoelii, Cupriavidus metallidurans, Paraburkholderia fungorum, Burkholderia pseudomallei, Saccharophagus degradans, Xanthomonas axonopodis, Thermosynechococcus vestitus, Trichodesmium erythraeum, Xylella fastidiosa, Histophilus somni, Escherichia coli K-12, Leptospira interrogans serovar Copenhageni [Paschoalin 2005, Miller 2004, Jain 2007, Lorenzon 2010, Anu 2018]
- prlC; Leptospira interrogans serovar Copenhageni [Anu 2018]
- TOP; Arabidopsis thaliana [Wang 2014]
- Top1; Arabidopsis thaliana [Wang 2014, Moreau 2013]
- Top2; Arabidopsis thaliana [Wang 2014, Moreau 2013]

References:
[Conlin 1995] Conlin, C.A.; Miller, C.G. Dipeptidyl carboxypeptidase and oligopeptidase A from Escherichia coli and Salmonella typhimurium (1995), Methods Enzymol., 248, 567-579.
[Novak 1988] Novak, P.; Dev, I.K. Degradation of a signal peptide by protease IV and oligopeptidase A (1988), J. Bacteriol., 170, 5067-5075.
[Conlin 1992a] Conlin, C.A.; Vimr, E.R.; Miller, C.G. Oligopeptidase A is required for normal phage P22 development (1992), J. Bacteriol., 174, 5869-5880.
[Conlin 1992b] Conlin, C.A.; Trun, N.J.; Silhavy, T.J.; Miller, C.G. Escherichia coli prlC encodes an endopeptidase and is homologous to the Salmonella typhimurium opdA gene (1992), J. Bacteriol., 174, 5881-5887.
[Conlin 1992c] Conlin, C.A.; Miller, C.G. Cloning and nucleotide sequence of opdA, the gene encoding oligopeptidase A in Salmonella typhimurium (1992), J. Bacteriol., 174, 1631-1640.
[Novak 1986] Novak, P.; Ray, P.H.; Dev, I.K. Localization and purification of two enzymes from Escherichia coli capable of hydrolyzing a signal peptide (1986), J. Biol. Chem., 261, 420-427.
[Paschoalin 2005] Paschoalin, T.; Carmona, A.K.; Oliveira, V.; Juliano, L.; Travassos, L.R. Characterization of thimet- and neurolysin-like activities in Escherichia coli M3A peptidases and description of a specific substrate (2005), Arch. Biochem. Biophys., 441, 25-34.
[Miller 2004] Miller, C.G. Oligopeptidase A (2004), Handbook Of Proteolytic Enzymes(Barrett,A. J. ,Rawlings,N. D. ,Woessner,J. F. ,Eds. )Academic Press, 1, 362-363.
[Jain 2007] Jain, R.; Chan, M.K. Support for a potential role of E. coli oligopeptidase A in protein degradation (2007), Biochem. Biophys. Res. Commun., 359, 486-490.
[Lorenzon 2010] Lorenzon, R.Z.; Cunha, C.E.; Marcondes, M.F.; Machado, M.F.; Juliano, M.A.; Oliveira, V.; Travassos, L.R.; Paschoalin, T.; Carmona, A.K. Kinetic characterization of the Escherichia coli oligopeptidase A (OpdA) and the role of the Tyr(607) residue (2010), Arch. Biochem. Biophys., 500, 131-136.
[Wang 2014] Wang, R.; Rajagopalan, K.; Sadre-Bazzaz, K.; Moreau, M.; Klessig, D.; Tong, L. Structure of the Arabidopsis thaliana TOP2 oligopeptidase (2014), Acta Crystallogr. Sect. F, 70, 555-559.
[Moreau 2013] Moreau, M.; Westlake, T.; Zampogna, G.; Popescu, G.; Tian, M.; Noutsos, C.; Popescu, S. The Arabidopsis oligopeptidases TOP1 and TOP2 are salicylic acid targets that modulate SA-mediated signaling and the immune response (2013), Plant J., 76, 603-614.
[Anu 2018] Anu, P.; Madanan, M.; Nair, A.; Nair, G.; Nair, G.; Sudhakaran, P.; Satheeshkumar, P. Heterologous expression, purification and characterization of an oligopeptidase A from the pathogen Leptospira interrogans (2018), Mol. Biotechnol., 60, 302-309 .